Pathway figure: Ginsenosides ameliorate liver fibrosis through modulation of the intestinal microbiota
Paper: Ginsenosides: potential therapeutic agents against hepatic fibrosis. Zhengzheng Wu, et al. J Ginseng Res. 2026 Jul;50(4). PMC13324066, F6
Automatic matches of the figure's words to Homo sapiens gene names (unchecked): ACE, SIRT1, KEAP1, SOCS1, TLR4, ULK1, MTOR

Caption: Ginsenosides ameliorate liver fibrosis through modulation of the intestinal microbiota. (A) Ginsenosides reshape the gut microbiota composition by reducing Firmicutes and Proteobacteria abundance while increasing Bacteroidetes and SCFA-producing bacteria. These alterations decrease LPS production and elevate SCFA levels, thereby inhibiting HSC activation and attenuating liver fibrosis. (B) SCFAs promote phosphorylation and activation of the AMPK-SIRT1 axis in hepatocytes. Activated SIRT1 deacetylates PGC-1α, preventing its degradation and enhancing its activity, which attenuates hepatocyte injury and indirectly suppresses HSC activation. SCFAs also reduce miR-155-5p levels, thereby relieving suppression of cytokine signaling 1 (SOCS1) expression, consequently decreasing PDGF production and blocking HSC activation. Additionally, SCFAs inhibit HSC activation via stimulation of the Keap1-Nrf2 pathway. (C) LPS induces immunocytes to produce pro-inflammatory factors through TLR4-NF-κB pathway activation, thereby stimulating HSC activation. Moreover, LPS activates HSCs by promoting autophagy mediated through the AKT-mTOR and AMPK-ULK1 pathways
